L-asparaginase 2 (ansB, b2957, UniProt P00805); also called L-asparaginase II, L-ASNase II, L-asparagine amidohydrolase II, Colaspase

Organism: Escherichia coli K-12 MG1655
EC: 3.5.1.1
Location: Periplasm
General function: Involved in asparaginase activity
Specific function: L-asparagine + H(2)O = L-aspartate + NH(3)

Reactions:
L-Asparagine + Water => L-Aspartic acid + Ammonium

Metabolites:
Ammonia; Ammonium; Hydrogen ion; L-Asparagine; L-Aspartic acid; L-Glutamate; L-Glutamine; Water

Gene Ontology:
Function: asparaginase activity; catalytic activity; hydrolase activity; hydrolase activity, acting on carbon-nitrogen (but not peptide) bonds; hydrolase activity, acting on carbon-nitrogen (but not peptide) bonds, in linear amides
Process: asparagine metabolic process; aspartate family amino acid metabolic process; cellular amino acid and derivative metabolic process; cellular amino acid metabolic process; cellular metabolic process; metabolic process

References:
PMID 9278503, PMID 2144836, PMID 1287659, PMID 4561256, PMID 1906013, PMID 16738553, PMID 2407723, PMID 6766894, PMID 387570, PMID 8706862, PMID 321449, PMID 8434007, PMID 1521538